# Primary intraosseous vascular malformation
KEGG disease H02088
Also called: Primary intraosseous hemangioma
Category: Cardiovascular disease

Primary intraosseous vascular malformation (VMPI), previously called intraosseous hemangioma, is a very rare malformation that is usually seen in the vertebral column and in the skull. It is almost exclusively described in sporadic cases. It has recently been reported that loss-of-function mutations in ELMO2 is causative for VMPI in different families.

Genes:
* ELMO2 (engulfment and cell motility 2)

Classification:
* Human diseases in ICD-11 classification > 20 Developmental anomalies > Multiple developmental anomalies or syndromes > LD23  Syndromes with vascular anomalies as a major feature

Cross-references:
* ICD-11: LD23
* OMIM: 606893

References:
* Cetinkaya A et al. Loss-of-Function Mutations in ELMO2 Cause Intraosseous Vascular Malformation by Impeding RAC1 Signaling. Am J Hum Genet 99:299-317 (2016) doi:10.1016/j.ajhg.2016.06.008
* Vargel I et al. Hereditary intraosseous vascular malformation of the craniofacial region: an apparently novel disorder. Am J Med Genet 109:22-35 (2002) doi:10.1002/ajmg.10282
